MNXR152044: UDPglucose:(25S)-5beta-spirostan-3beta-ol 3-O-beta-glucosyltransferase

Reaction: UDP (MNXM1102128) + H(+) (MNXM1) + (25S)-5beta-spirostan-3beta-yl beta-D-glucoside (MNXM735809) = UDP-alpha-D-glucose (MNXM1364019) + (25S)-5beta-spirostan-3beta-ol (MNXM3741)
Mass and charge balanced.
Compounds:
- UDP (MNXM1102128; chebi:58223), C9H11N2O12P2, charge -3, SMILES O=C1C=CN([C@@H]2O[C@H](COP(=O)([O-])OP(=O)([O-])[O-])[C@@H](O)[C@H]2O)C(=O)N1
- H(+) (MNXM1; mnx:PROTON), H, charge 1, SMILES [H+]
- (25S)-5beta-spirostan-3beta-yl beta-D-glucoside (MNXM735809; chebi:15579), C33H54O8, charge 0, SMILES C[C@H]1CC[C@@]2(OC1)O[C@H]1C[C@H]3[C@@H]4CC[C@@H]5C[C@@H](O[C@@H]6O[C@H](CO)[C@@H](O)[C@H](O)[C@H]6O)CC[C@]5(C)[C@H]4CC[C@]3(C)[C@H]1[C@@H]2C
- UDP-alpha-D-glucose (MNXM1364019; chebi:58885), C15H22N2O17P2, charge -2, SMILES O=C1C=CN([C@@H]2O[C@H](COP(=O)([O-])OP(=O)([O-])O[C@H]3O[C@H](CO)[C@@H](O)[C@H](O)[C@H]3O)[C@@H](O)[C@H]2O)C(=O)N1
- (25S)-5beta-spirostan-3beta-ol (MNXM3741; chebi:15578), C27H44O3, charge 0, SMILES C[C@H]1CC[C@@]2(OC1)O[C@H]1C[C@H]3[C@@H]4CC[C@@H]5C[C@@H](O)CC[C@]5(C)[C@H]4CC[C@]3(C)[C@H]1[C@@H]2C
EC numbers: 2.4.1.193 (sarsapogenin 3beta-glucosyltransferase)

The same reaction in each source database:
- KEGG R04359 (UDPglucose:(25S)-5beta-spirostan-3beta-ol 3-O-beta-glucosyltransferase): UDP-glucose + Sarsasapogenin <=> UDP + Asparagoside A
- MetaCyc 2.4.1.193-RXN: UDP-alpha-D-glucose + (25S)-5-beta-spirostan-3-beta-ol => (25S)-5beta-spirostan-3beta-ol 3-O-beta-D- glucoside + UDP + H+
- Rhea 14461: (25S)-5beta-spirostan-3beta-ol + UDP-alpha-D-glucose = (25S)-5beta-spirostan-3beta-yl beta-D-glucoside + UDP + H(+)
- ModelSEED rxn03029 (UDPglucose:(25S)-5beta-spirostan-3beta-ol 3-O-beta-glucosyltransferase; 3-O-beta-glucosyltransferase; R04359; UDPglucose:(25S)-5beta-spirostan-3beta-ol): UDP-glucose + Sarsasapogenin = UDP + (25S)-5beta-Spirostan-3beta-ol 3-O-beta-D-glucoside
- ModelSEED rxn17551 (UDP-glucose:(25S)-5beta-spirostan-3beta-ol 3-O-beta-D-glucosyltransferase; 2.4.1.193-RXN.c; sarsapogenin 3beta-glucosyltransferase; uridine diphosphoglucose-sarsapogenin glucosyltransferase): Sarsasapogenin + UDP-GLUCOSE = UDP + (25S)-5beta-spirostan-3beta-ol 3-O-beta-D- glucoside
- ModelSEED rxn35665 (UDP-glucose:(25S)-5beta-spirostan-3beta-ol 3-O-beta-D-glucosyltransferase; 2.4.1.193-RXN.c.metaexp.CPD-12575; sarsapogenin 3beta-glucosyltransferase; uridine diphosphoglucose-sarsapogenin glucosyltransferase): UDP-glucose + Sarsasapogenin = UDP + (25S)-5beta-spirostan-3beta-ol 3-O-beta-D- glucoside
